EC 2.7.2.8: acetylglutamate kinase (part 1 of 2)

Class: Transferases (EC 2.-.-.-) > Transferring phosphorus-containing groups (EC 2.7.-.-) > Phosphotransferases with a carboxy group as acceptor (EC 2.7.2.-)
Reaction catalysed:
- N-acetyl-L-glutamate + ATP = N-acetyl-L-glutamyl 5-phosphate + ADP
Rhea reactions: N-acetyl-L-glutamate + ATP = N-acetyl-L-glutamyl 5-phosphate + ADP (RHEA:14629)
Pathways recorded on its proteins:
- Amino-acid biosynthesis; L-arginine biosynthesis; N(2)-acetyl-L-ornithine from L-glutamate (575)

Swiss-Prot proteins (570 in 570 organisms):
- Acaryochloris marina (strain MBIC 11017): argB (B0CAM3)
- Acetivibrio thermocellus (strain ATCC 27405 / DSM 1237 / JCM 9322 / NBRC 103400 / NCIMB 10682 / NRRL B-4536 / VPI 7372) (Clostridium thermocellum): argB (A3DGK6)
- Acidiphilium cryptum (strain JF-5): argB (A5G0G0)
- Acidobacterium capsulatum (strain ATCC 51196 / DSM 11244 / BCRC 80197 / JCM 7670 / NBRC 15755 / NCIMB 13165 / 161): argB (C1F4F1)
- Acidothermus cellulolyticus (strain ATCC 43068 / DSM 8971 / 11B): argB (A0LUC3)
- Acidovorax sp. (strain JS42): argB (A1W3L0)
- Acinetobacter baumannii (strain AB0057): argB (B7I7U4)
- Acinetobacter baumannii (strain AB307-0294): argB (B7GYK7)
- Acinetobacter baumannii (strain ACICU): argB (B2HV30)
- Acinetobacter baumannii (strain ATCC 17978 / DSM 105126 / CIP 53.77 / LMG 1025 / NCDC KC755 / 5377): argB (A3M326)
- Acinetobacter baumannii (strain AYE): argB (B0V8Y6)
- Acinetobacter baumannii (strain SDF): argB (B0VTE3)
- Acinetobacter baylyi (strain ATCC 33305 / BD413 / ADP1): argB (Q6FDQ8)
- Actinobacillus pleuropneumoniae serotype 3 (strain JL03): argB (B0BSQ0)
- Actinobacillus pleuropneumoniae serotype 5b (strain L20): argB (A3MYW5)
- Actinobacillus pleuropneumoniae serotype 7 (strain AP76): argB (B3H084)
- Actinobacillus succinogenes (strain ATCC 55618 / DSM 22257 / CCUG 43843 / 130Z): argB (A6VKY6)
- Aeromonas hydrophila subsp. hydrophila (strain ATCC 7966 / DSM 30187 / BCRC 13018 / CCUG 14551 / JCM 1027 / KCTC 2358 / NCIMB 9240 / NCTC 8049): argB (A0KFV1)
- Aeromonas salmonicida (strain A449): argB (A4SIM3)
- Afipia carboxidovorans (strain ATCC 49405 / DSM 1227 / KCTC 32145 / OM5) (Oligotropha carboxidovorans): argB (B6JJP1)
- Agrobacterium fabrum (strain C58 / ATCC 33970) (Agrobacterium tumefaciens (strain C58)): argB (Q8UIB7)
- Akkermansia muciniphila (strain ATCC BAA-835 / DSM 22959 / JCM 33894 / BCRC 81048 / CCUG 64013 / CIP 107961 / Muc): argB (B2URE3)
- Albidiferax ferrireducens (strain ATCC BAA-621 / DSM 15236 / T118) (Rhodoferax ferrireducens): argB (Q21SM4)
- Alcanivorax borkumensis (strain ATCC 700651 / DSM 11573 / NCIMB 13689 / SK2): argB (Q0VT62)
- Aliarcobacter butzleri (strain RM4018) (Arcobacter butzleri): argB (A8EWG2)
- Aliivibrio fischeri (strain ATCC 700601 / ES114) (Vibrio fischeri): argB (Q5E2E6)
- Aliivibrio fischeri (strain MJ11) (Vibrio fischeri): argB (B5FBP5)
- Alkalilimnicola ehrlichii (strain ATCC BAA-1101 / DSM 17681 / MLHE-1): argB (Q0ACJ6)
- Alkaliphilus metalliredigens (strain QYMF): argB (A6TTJ1)
- Alteromonas mediterranea (strain DSM 17117 / CIP 110805 / LMG 28347 / Deep ecotype): argB (B4S0H7)
- Anaeromyxobacter dehalogenans (strain 2CP-C): argB (Q2IMB4)
- Anaeromyxobacter dehalogenans (strain ATCC BAA-258 / DSM 21875 / 2CP-1): argB (B8J8V3)
- Anaeromyxobacter sp. (strain Fw109-5): argB (A7H6Q3)
- Anaeromyxobacter sp. (strain K): argB (B4ULH7)
- Aquifex aeolicus (strain VF5): argB (O67848)
- Arabidopsis thaliana (Mouse-ear cress): NAGK (Q9SCL7)
- Archaeoglobus fulgidus (strain ATCC 49558 / DSM 4304 / JCM 9628 / NBRC 100126 / VC-16): argB (O28988)
- Aromatoleum aromaticum (strain DSM 19018 / LMG 30748 / EbN1) (Azoarcus sp. (strain EbN1)): argB (Q5P286)
- Arthrobacter sp. (strain FB24): argB (A0JV22)
- Azoarcus olearius: argB (A1KAK4)
- Azobacteroides pseudotrichonymphae genomovar. CFP2: argB (B6YS18)
- Azorhizobium caulinodans (strain ATCC 43989 / DSM 5975 / JCM 20966 / LMG 6465 / NBRC 14845 / NCIMB 13405 / ORS 571): argB (A8IPV3)
- Azotobacter vinelandii (strain DJ / ATCC BAA-1303): argB (C1DI53)
- Bacillus amyloliquefaciens (Bacillus velezensis): argB (P68728)
- Bacillus anthracis: argB (Q81M97)
- Bacillus anthracis (strain A0248): argB (C3P7R6)
- Bacillus anthracis (strain CDC 684 / NRRL 3495): argB (C3LJQ7)
- Bacillus cereus (strain 03BB102): argB (C1ER04)
- Bacillus cereus (strain AH187): argB (B7HNP7)
- Bacillus cereus (strain AH820): argB (B7JLY5)
- Bacillus cereus (strain ATCC 10987 / NRS 248): argB (Q731G5)
- Bacillus cereus (strain ATCC 14579 / DSM 31 / CCUG 7414 / JCM 2152 / NBRC 15305 / NCIMB 9373 / NCTC 2599 / NRRL B-3711): argB (Q818W1)
- Bacillus cereus (strain B4264): argB (B7HB02)
- Bacillus cereus (strain G9842): argB (B7IWP4)
- Bacillus cereus (strain Q1): argB (B9IXC7)
- Bacillus cereus (strain ZK / E33L): argB (Q635F2)
- Bacillus cytotoxicus (strain DSM 22905 / CIP 110041 / 391-98 / NVH 391-98): argB (A7GSF2)
- Bacillus licheniformis (strain ATCC 14580 / DSM 13 / JCM 2505 / CCUG 7422 / NBRC 12200 / NCIMB 9375 / NCTC 10341 / NRRL NRS-1264 / Gibson 46): argB (Q65LE8)
- Bacillus mycoides (strain KBAB4) (Bacillus weihenstephanensis): argB (A9VG70)
- Bacillus pumilus (strain SAFR-032): argB (A8FBW1)
- Bacillus subtilis (strain 168): argB (P68729)
- Bacillus thuringiensis (strain Al Hakam): argB (A0RID0)
- Bacillus thuringiensis subsp. konkukian (strain 97-27): argB (Q6HE30)
- Bacillus velezensis (strain DSM 23117 / BGSC 10A6 / LMG 26770 / FZB42) (Bacillus amyloliquefaciens subsp. plantarum): argB (A7Z3A9)
- Bacteroides fragilis (strain ATCC 25285 / DSM 2151 / CCUG 4856 / JCM 11019 / LMG 10263 / NCTC 9343 / Onslow / VPI 2553 / EN-2): argB (Q5LIQ2)
- Bacteroides fragilis (strain YCH46): argB (Q64ZT7)
- Bacteroides thetaiotaomicron (strain ATCC 29148 / DSM 2079 / JCM 5827 / CCUG 10774 / NCTC 10582 / VPI-5482 / E50): argB (Q8A2B0)
- Bartonella bacilliformis (strain ATCC 35685 / KC583 / Herrer 020/F12,63): argB (A1UUC1)
- Bartonella henselae (strain ATCC 49882 / DSM 28221 / CCUG 30454 / Houston 1) (Rochalimaea henselae): argB (Q6G552)
- Bartonella quintana (strain Toulouse) (Rochalimaea quintana): argB (Q6G1F7)
- Bartonella tribocorum (strain DSM 28219 / CCUG 45778 / CIP 105476 / IBS 506): argB (A9ILI4)
- Beutenbergia cavernae (strain ATCC BAA-8 / DSM 12333 / CCUG 43141 / JCM 11478 / NBRC 16432 / NCIMB 13614 / HKI 0122): argB (C5BW20)
- Bifidobacterium adolescentis (strain ATCC 15703 / DSM 20083 / NCTC 11814 / E194a): argB (A1A1X1)
- Bifidobacterium animalis subsp. lactis (strain AD011): argB (B8DU56)
- Bifidobacterium longum (strain DJO10A): argB (B3DSZ1)
- Bifidobacterium longum (strain NCC 2705): argB (P59295)
- Bifidobacterium longum subsp. infantis (strain ATCC 15697 / DSM 20088 / JCM 1222 / NCTC 11817 / S12): argB (B7GTP4)
- Bordetella avium (strain 197N): argB (Q2KU83)
- Bordetella bronchiseptica (strain ATCC BAA-588 / NCTC 13252 / RB50) (Alcaligenes bronchisepticus): argB (Q7WEW1)
- Bordetella parapertussis (strain 12822 / ATCC BAA-587 / NCTC 13253): argB (Q7W3I6)
- Bordetella pertussis (strain Tohama I / ATCC BAA-589 / NCTC 13251): argB (Q7VSM2)
- Bordetella petrii (strain ATCC BAA-461 / DSM 12804 / CCUG 43448 / CIP 107267 / Se-1111R): argB (A9I0K4)
- Brachyspira hyodysenteriae (strain ATCC 49526 / WA1): argB (C0QYU9)
- Bradyrhizobium diazoefficiens (strain JCM 10833 / BCRC 13528 / IAM 13628 / NBRC 14792 / USDA 110): argB (Q89BP7)
- Bradyrhizobium sp. (strain BTAi1 / ATCC BAA-1182): argB (A5ESP9)
- Bradyrhizobium sp. (strain ORS 278): argB (A4YLC7)
- Brevibacillus brevis (strain 47 / JCM 6285 / NBRC 100599): argB (C0Z6T0)
- Brucella abortus (strain 2308): argB (Q2YJR0)
- Brucella abortus (strain S19): argB (B2SC12)
- Brucella abortus biovar 1 (strain 9-941): argB (Q576T8)
- Brucella anthropi (strain ATCC 49188 / DSM 6882 / CCUG 24695 / JCM 21032 / LMG 3331 / NBRC 15819 / NCTC 12168 / Alc 37) (Ochrobactrum anthropi): argB (A6WYM1)
- Brucella canis (strain ATCC 23365 / NCTC 10854 / RM-666): argB (A9MCV1)
- Brucella melitensis biotype 1 (strain ATCC 23456 / CCUG 17765 / NCTC 10094 / 16M): argB (Q8YDA5)
- Brucella melitensis biotype 2 (strain ATCC 23457): argB (C0RMG5)
- Brucella ovis (strain ATCC 25840 / 63/290 / NCTC 10512): argB (A5VVT1)
- Brucella suis (strain ATCC 23445 / NCTC 10510): argB (A9WW36)
- Brucella suis biovar 1 (strain 1330): argB (P59296)
- Buchnera aphidicola subsp. Acyrthosiphon pisum (strain 5A): argB (B8D8K7)
- Buchnera aphidicola subsp. Acyrthosiphon pisum (strain APS) (Acyrthosiphon pisum symbiotic bacterium): argB (P57157)
- Buchnera aphidicola subsp. Acyrthosiphon pisum (strain Tuc7): argB (B8D6W1)
- Buchnera aphidicola subsp. Schizaphis graminum (strain Sg): argB (P59098)
- Burkholderia ambifaria (strain ATCC BAA-244 / DSM 16087 / CCUG 44356 / LMG 19182 / AMMD) (Burkholderia cepacia (strain AMMD)): argB (Q0BAX4)
- Burkholderia ambifaria (strain MC40-6): argB (B1YPR7)
- Burkholderia cenocepacia (strain ATCC BAA-245 / DSM 16553 / LMG 16656 / NCTC 13227 / J2315 / CF5610) (Burkholderia cepacia (strain J2315)): argB (B4E7Y8)
- Burkholderia cenocepacia (strain HI2424): argB (A0KBG7)
- Burkholderia lata (strain ATCC 17760 / DSM 23089 / LMG 22485 / NCIMB 9086 / R18194 / 383): argB (Q39BX5)
- Burkholderia mallei (strain ATCC 23344): argB (Q62F04)
- Burkholderia mallei (strain NCTC 10229): argB (A2S874)
- Burkholderia mallei (strain NCTC 10247): argB (A3MRR8)
- Burkholderia mallei (strain SAVP1): argB (A1V7K1)
- Burkholderia orbicola (strain AU 1054): argB (Q1BSM4)
- Burkholderia orbicola (strain MC0-3): argB (B1K0G5)
- Burkholderia pseudomallei (strain 1106a): argB (A3NQ57)
- Burkholderia pseudomallei (strain 1710b): argB (Q3JXA9)
- Burkholderia pseudomallei (strain 668): argB (A3N4G7)
- Burkholderia pseudomallei (strain K96243): argB (Q63YI7)
- Burkholderia thailandensis (strain ATCC 700388 / DSM 13276 / CCUG 48851 / CIP 106301 / E264): argB (Q2T281)
- Burkholderia vietnamiensis (strain G4 / LMG 22486) (Burkholderia cepacia (strain R1808)): argB (A4JIR7)
- Caldanaerobacter subterraneus subsp. tengcongensis (strain DSM 15242 / JCM 11007 / NBRC 100824 / MB4) (Thermoanaerobacter tengcongensis): argB (Q8R7C0)
- Caldicellulosiruptor bescii (strain ATCC BAA-1888 / DSM 6725 / KCTC 15123 / Z-1320) (Anaerocellum thermophilum): argB (B9MR75)
- Caldicellulosiruptor saccharolyticus (strain ATCC 43494 / DSM 8903 / Tp8T 6331): argB (A4XJN8)
- Campylobacter curvus (strain 525.92): argB (A7GXW0)
- Campylobacter fetus subsp. fetus (strain 82-40): argB (A0RPV9)
- Campylobacter hominis (strain ATCC BAA-381 / DSM 21671 / CCUG 45161 / LMG 19568 / NCTC 13146 / CH001A): argB (A7I241)
- Campylobacter jejuni (strain RM1221): argB (Q5HWN6)
- Campylobacter jejuni subsp. doylei (strain ATCC BAA-1458 / RM4099 / 269.97): argB (A7H1S5)
- Campylobacter jejuni subsp. jejuni serotype O:2 (strain ATCC 700819 / NCTC 11168): argB (Q9PIR8)
- Campylobacter jejuni subsp. jejuni serotype O:23/36 (strain 81-176): argB (A1VXU8)
- Campylobacter jejuni subsp. jejuni serotype O:6 (strain 81116 / NCTC 11828): argB (A8FK16)
- Candida albicans (Yeast): ARG5,6 (P78586)
- Carboxydothermus hydrogenoformans (strain ATCC BAA-161 / DSM 6008 / Z-2901): argB (Q3A9W2)
- Caulobacter sp. (strain K31): argB (B0T130)
- Caulobacter vibrioides (strain ATCC 19089 / CIP 103742 / CB 15) (Caulobacter crescentus): argB (Q9ABE5)
- Caulobacter vibrioides (strain NA1000 / CB15N) (Caulobacter crescentus): argB (B8GYF5)
- Cellvibrio japonicus (strain Ueda107) (Pseudomonas fluorescens subsp. cellulosa): argB (B3PG71)
- Cereibacter sphaeroides (strain ATCC 17023 / DSM 158 / JCM 6121 / CCUG 31486 / LMG 2827 / NBRC 12203 / NCIMB 8253 / ATH 2.4.1.) (Rhodobacter sphaeroides): argB (Q3IYY2)
- Cereibacter sphaeroides (strain ATCC 17025 / ATH 2.4.3) (Rhodobacter sphaeroides): argB (A4WWI7)
- Cereibacter sphaeroides (strain ATCC 17029 / ATH 2.4.9) (Rhodobacter sphaeroides): argB (A3PNB5)
- Cereibacter sphaeroides (strain KD131 / KCTC 12085) (Rhodobacter sphaeroides): argB (B9KP00)
- Chelativorans sp. (strain BNC1): argB (Q11LE1)
- Chlorobaculum parvum (strain DSM 263 / NCIMB 8327) (Chlorobium vibrioforme subsp. thiosulfatophilum): argB (B3QN94)
- Chlorobaculum tepidum (strain ATCC 49652 / DSM 12025 / NBRC 103806 / TLS) (Chlorobium tepidum): argB (P59297)
- Chlorobium chlorochromatii (strain CaD3): argB (Q3ASI5)
- Chlorobium limicola (strain DSM 245 / NBRC 103803 / 6330): argB (B3ECN9)
- Chlorobium luteolum (strain DSM 273 / BCRC 81028 / 2530) (Pelodictyon luteolum): argB (Q3B422)
- Chlorobium phaeobacteroides (strain DSM 266 / SMG 266 / 2430): argB (A1BG26)
- Chlorobium phaeovibrioides (strain DSM 265 / 1930) (Prosthecochloris vibrioformis (strain DSM 265)): argB (A4SEI5)
- Chloroflexus aggregans (strain MD-66 / DSM 9485): argB (B8G2Z2)
- Chloroflexus aurantiacus (strain ATCC 29364 / DSM 637 / Y-400-fl): argB (B9LDR9)
- Chloroflexus aurantiacus (strain ATCC 29366 / DSM 635 / J-10-fl): argB (A9WKG4)
- Chromobacterium violaceum (strain ATCC 12472 / DSM 30191 / JCM 1249 / CCUG 213 / NBRC 12614 / NCIMB 9131 / NCTC 9757 / MK): argB (Q7NR63)
- Chromohalobacter israelensis (strain ATCC BAA-138 / DSM 3043 / CIP 106854 / NCIMB 13768 / 1H11) (Chromohalobacter salexigens): argB (Q1QT79)
- Citrifermentans bemidjiense (strain ATCC BAA-1014 / DSM 16622 / JCM 12645 / Bem) (Geobacter bemidjiensis): argB (B5ED10)
- Citrobacter koseri (strain ATCC BAA-895 / CDC 4225-83 / SGSC4696): argB (A8AKW3)
- Clavibacter michiganensis subsp. michiganensis (strain NCPPB 382): argB (A5CSJ6)
- Clavibacter sepedonicus (Clavibacter michiganensis subsp. sepedonicus): argB (B0RHD2)
- Clostridioides difficile (strain 630) (Peptoclostridium difficile): argB (Q188A2)
- Clostridium acetobutylicum (strain ATCC 824 / DSM 792 / JCM 1419 / IAM 19013 / LMG 5710 / NBRC 13948 / NRRL B-527 / VKM B-1787 / 2291 / W): argB (Q97GH8)
- Clostridium beijerinckii (strain ATCC 51743 / NCIMB 8052) (Clostridium acetobutylicum): argB (A6M1Z8)
- Clostridium kluyveri (strain ATCC 8527 / DSM 555 / NBRC 12016 / NCIMB 10680 / K1): argB (A5N8G6)
- Clostridium kluyveri (strain NBRC 12016): argB (B9E1X2)
- Clostridium novyi (strain NT): argB (A0Q1F1)
- Colwellia psychrerythraea (strain 34H / ATCC BAA-681) (Vibrio psychroerythus): argB (Q489P5)
- Corynebacterium diphtheriae (strain ATCC 700971 / NCTC 13129 / Biotype gravis): argB (Q6NHG8)
- Corynebacterium efficiens (strain DSM 44549 / YS-314 / AJ 12310 / JCM 11189 / NBRC 100395): argB (Q8FTN3)
- Corynebacterium glutamicum (strain ATCC 13032 / DSM 20300 / JCM 1318 / BCRC 11384 / CCUG 27702 / LMG 3730 / NBRC 12168 / NCIMB 10025 / NRRL B-2784 / 534): argB (Q59281)
- Corynebacterium glutamicum (strain R): argB (A4QDZ0)
- Corynebacterium jeikeium (strain K411): argB (Q4JW02)
- Corynebacterium urealyticum (strain ATCC 43042 / DSM 7109): argB (B1VH34)
- Cronobacter sakazakii (strain ATCC BAA-894) (Enterobacter sakazakii): argB (A7ML88)
- Cupriavidus metallidurans (strain ATCC 43123 / DSM 2839 / NBRC 102507 / CH34) (Ralstonia metallidurans): argB (Q1LS50)
- Cupriavidus necator (strain ATCC 17699 / DSM 428 / KCTC 22496 / NCIMB 10442 / H16 / Stanier 337) (Ralstonia eutropha): argB (Q0KF61)
- Cupriavidus pinatubonensis (strain JMP 134 / LMG 1197) (Cupriavidus necator (strain JMP 134)): argB (Q476X1)
- Cutibacterium acnes (strain DSM 16379 / KPA171202) (Propionibacterium acnes): argB (Q6A814)
- Cyanidioschyzon merolae (strain NIES-3377 / 10D) (Unicellular red alga): argB (Q85FW5)
- Cyanidium caldarium (Red alga): argB (Q9TLT0)
- Cytophaga hutchinsonii (strain ATCC 33406 / DSM 1761 / CIP 103989 / NBRC 15051 / NCIMB 9469 / D465): argB (Q11QI8)
- Dechloromonas aromatica (strain RCB): argB (Q47IE5)
- Dehalococcoides mccartyi (strain ATCC BAA-2100 / JCM 16839 / KCTC 5957 / BAV1): argB (A5FQ84)
- Dehalococcoides mccartyi (strain ATCC BAA-2266 / KCTC 15142 / 195) (Dehalococcoides ethenogenes (strain 195)): argB (Q3Z730)
- Dehalococcoides mccartyi (strain CBDB1): argB (Q3ZYG3)
- Deinococcus geothermalis (strain DSM 11300 / CIP 105573 / AG-3a): argB (Q1J2A2)
- Deinococcus radiodurans (strain ATCC 13939 / DSM 20539 / JCM 16871 / CCUG 27074 / LMG 4051 / NBRC 15346 / NCIMB 9279 / VKM B-1422 / R1): argB (Q9RRP6)
- Delftia acidovorans (strain DSM 14801 / SPH-1): argB (A9BY30)
- Desulfitobacterium hafniense (strain DSM 10664 / DCB-2): argB (B8FWU9)
- Desulfitobacterium hafniense (strain Y51): argB (Q24ZJ1)
- Desulforamulus reducens (strain ATCC BAA-1160 / DSM 100696 / MI-1) (Desulfotomaculum reducens): argB (A4J169)
- Desulfotalea psychrophila (strain LSv54 / DSM 12343): argB (Q6AR56)
- Dictyostelium discoideum (Social amoeba): argC (Q54M18)
- Dinoroseobacter shibae (strain DSM 16493 / NCIMB 14021 / DFL 12): argB (A8LM96)
- Ectopseudomonas mendocina (strain ymp) (Pseudomonas mendocina): argB (A4Y0L1)
- Edwardsiella ictaluri (strain 93-146): argB (C5BC59)
- Ehrlichia canis (strain Jake): argB (Q3YS21)
- Ehrlichia chaffeensis (strain ATCC CRL-10679 / Arkansas): argB (Q2GGM8)
- Ehrlichia ruminantium (strain Gardel): argB (Q5FGU6)
- Ehrlichia ruminantium (strain Welgevonden): argB (Q5HB82)
- Endomicrobium trichonymphae: argB (B1H0L5)
- Enterobacter sp. (strain 638): argB (A4WG52)
- Erythrobacter litoralis (strain HTCC2594): argB (Q2N7E1)
- Escherichia coli (strain 55989 / EAEC): argB (B7LA54)
- Escherichia coli (strain ATCC 8739 / DSM 1576 / NBRC 3972 / NCIMB 8545 / WDCM 00012 / Crooks): argB (B1IVB9)
- Escherichia coli (strain K12 / DH10B): argB (B1XBC4)
- Escherichia coli (strain K12 / MC4100 / BW2952): argB (C5A0Q8)
- Escherichia coli (strain K12): argB (P0A6C8)
- Escherichia coli (strain SE11): argB (B6I5H5)
- Escherichia coli (strain UTI89 / UPEC): argB (Q1R3V2)
- Escherichia coli O139:H28 (strain E24377A / ETEC): argB (A7ZUH7)
- Escherichia coli O157:H7: argB (P0A6C9)
- Escherichia coli O157:H7 (strain EC4115 / EHEC): argB (B5Z061)
- Escherichia coli O1:K1 / APEC: argB (A1AID7)
- Escherichia coli O45:K1 (strain S88 / ExPEC): argB (B7MI95)
- Escherichia coli O6:H1 (strain CFT073 / ATCC 700928 / UPEC): argB (P59298)
- Escherichia coli O6:K15:H31 (strain 536 / UPEC): argB (Q0TAA1)
- Escherichia coli O8 (strain IAI1): argB (B7M713)
- Escherichia coli O9:H4 (strain HS): argB (A8A767)
- Frankia alni (strain DSM 45986 / CECT 9034 / ACN14a): argB (Q0RFA8)
- Frankia casuarinae (strain DSM 45818 / CECT 9043 / HFP020203 / CcI3): argB (Q2J862)
- Geobacillus kaustophilus (strain HTA426): argB (Q5L1V3)
- Geobacillus sp. (strain WCH70): argB (C5D766)
- Geobacillus stearothermophilus (Bacillus stearothermophilus): argB (Q07905)
- Geobacillus thermodenitrificans (strain NG80-2): argB (A4IL48)
- Geobacter metallireducens (strain ATCC 53774 / DSM 7210 / GS-15): argB (Q39Z75)
- Geobacter sp. (strain M21): argB (C6E6Y1)
- Geobacter sulfurreducens (strain ATCC 51573 / DSM 12127 / PCA): argB (Q74GU4)
- Geotalea daltonii (strain DSM 22248 / JCM 15807 / FRC-32) (Geobacter daltonii): argB (B9M371)
- Geotalea uraniireducens (strain Rf4) (Geobacter uraniireducens): argB (A5GDA1)
- Gillisella ampelina (strain ATCC BAA-846 / DSM 112012 / S4) (Agrobacterium vitis): argB (B9JZL3)
- Gloeobacter violaceus (strain ATCC 29082 / PCC 7421): argB (Q7NEE9)
- Gluconacetobacter diazotrophicus (strain ATCC 49037 / DSM 5601 / CCUG 37298 / CIP 103539 / LMG 7603 / PAl5): argB (A9HKR8)
- Gluconobacter oxydans (strain 621H) (Gluconobacter suboxydans): argB (Q5FPX8)
- Gracilaria tenuistipitata var. liui (Red alga): argB (Q6B8Z0)
- Granulibacter bethesdensis (strain ATCC BAA-1260 / CGDNIH1): argB (Q0BU70)
- Haemophilus ducreyi (strain 35000HP / ATCC 700724): argB (Q7VMS6)
- Hahella chejuensis (strain KCTC 2396): argB (Q2SN65)
- Halalkalibacterium halodurans (strain ATCC BAA-125 / DSM 18197 / FERM 7344 / JCM 9153 / C-125) (Bacillus halodurans): argB (Q9K8V4)
- Halorhodospira halophila (strain DSM 244 / SL1) (Ectothiorhodospira halophila (strain DSM 244 / SL1)): argB (A1WZE7)
- Halothermothrix orenii (strain H 168 / OCM 544 / DSM 9562): argB (B8D1G8)
- Helicobacter hepaticus (strain ATCC 51449 / 3B1): argB (Q7VJR4)
- Heliobacterium modesticaldum (strain ATCC 51547 / Ice1): argB (B0TCA8)
- Herminiimonas arsenicoxydans: argB (A4G9B1)
- Hydrogenobaculum sp. (strain Y04AAS1): argB (B4U7A6)
- Hydrogenovibrio crunogenus (strain DSM 25203 / XCL-2) (Thiomicrospira crunogena): argB (Q31ED4)
- Hyphomonas neptunium (strain ATCC 15444): argB (Q0C545)
- Jannaschia sp. (strain CCS1): argB (Q28UR2)
- Janthinobacterium sp. (strain Marseille) (Minibacterium massiliensis): argB (A6T328)
- Kineococcus radiotolerans (strain ATCC BAA-149 / DSM 14245 / SRS30216): argB (A6WCT4)
- Klebsiella pneumoniae subsp. pneumoniae (strain ATCC 700721 / MGH 78578): argB (A6TGE3)
- Klebsiella variicola (strain 342) (Klebsiella pneumoniae): argB (B5XZ17)
- Koribacter versatilis (strain Ellin345): argB (Q1IIZ0)
- Kosmotoga olearia (strain ATCC BAA-1733 / DSM 21960 / TBF 19.5.1): argB (C5CHW9)
- Lachnoclostridium phytofermentans (strain ATCC 700394 / DSM 18823 / ISDg) (Clostridium phytofermentans): argB (A9KHN3)
- Lactiplantibacillus plantarum (strain ATCC BAA-793 / NCIMB 8826 / WCFS1) (Lactobacillus plantarum): argB (O08320)
- Lactococcus lactis subsp. cremoris (strain MG1363): argB (A2RM00)
- Lactococcus lactis subsp. cremoris (strain SK11): argB (Q030G2)
- Lactococcus lactis subsp. lactis (strain IL1403) (Streptococcus lactis): argB (Q9CHD2)
- Lawsonia intracellularis (strain PHE/MN1-00): argB (Q1MRI7)
- Leifsonia xyli subsp. xyli (strain CTCB07): argB (Q6AGD1)
- Leptospira biflexa serovar Patoc (strain Patoc 1 / Ames): argB (B0SIF3)
- Leptospira borgpetersenii serovar Hardjo-bovis (strain JB197): argB (Q04NM9)
- Leptospira borgpetersenii serovar Hardjo-bovis (strain L550): argB (Q04WW3)
- Leptospira interrogans serogroup Icterohaemorrhagiae serovar Lai (strain 56601): argB (P59299)
- Leptospira interrogans serogroup Icterohaemorrhagiae serovar copenhageni (strain Fiocruz L1-130): argB (Q75FU1)
- Leuconostoc citreum (strain KM20): argB (B1MWD1)
- Leuconostoc mesenteroides subsp. mesenteroides (strain ATCC 8293 / DSM 20343 / BCRC 11652 / CCM 1803 / JCM 6124 / NCDO 523 / NBRC 100496 / NCIMB 8023 / NCTC 12954 / NRRL B-1118 / 37Y): argB (Q040B2)
- Listeria innocua serovar 6a (strain ATCC BAA-680 / CLIP 11262): argB (Q92BB9)
- Listeria monocytogenes serotype 4a (strain HCC23): argB (B8DHF2)
- Listeria monocytogenes serotype 4b (strain CLIP80459): argB (C1KVN6)
- Listeria monocytogenes serotype 4b (strain F2365): argB (Q71Z78)
- Listeria monocytogenes serovar 1/2a (strain ATCC BAA-679 / EGD-e): argB (Q8Y6U3)
- Listeria welshimeri serovar 6b (strain ATCC 35897 / DSM 20650 / CCUG 15529 / CIP 8149 / NCTC 11857 / SLCC 5334 / V8): argB (A0AJ38)
- Magnetococcus marinus (strain ATCC BAA-1437 / JCM 17883 / MC-1): argB (A0LDX4)
- Mannheimia succiniciproducens (strain KCTC 0769BP / MBEL55E): argB (Q65W17)
- Marinobacter nauticus (strain ATCC 700491 / DSM 11845 / VT8) (Marinobacter aquaeolei): argB (A1U6L0)
- Marinomonas sp. (strain MWYL1): argB (A6VSX6)
- Mesorhizobium japonicum (strain LMG 29417 / CECT 9101 / MAFF 303099) (Mesorhizobium loti (strain MAFF 303099)): argB (Q98D76)
- Methanobrevibacter smithii (strain ATCC 35061 / DSM 861 / OCM 144 / PS): argB (A5UK52)
- Methanocaldococcus jannaschii (strain ATCC 43067 / DSM 2661 / JAL-1 / JCM 10045 / NBRC 100440) (Methanococcus jannaschii): argB (Q60382)
